Neoarctin A
KEGG compound C17682

[Properties]
* Formula: C42H46O12
* Exact mass: 742.2989
* Mol weight: 742.8074

[Cross-references]
* PubChem: 96024023
* ChEBI: 81271
